Pathway: protein lipoylation via endogenous pathway
Organism: Koribacter versatilis (strain Ellin345)

Class: Protein modification

Sub-pathway: protein N(6)-(lipoyl)lysine from octanoyl-[acyl-carrier-protein]
Step 1 of 2: Octanoyltransferase, gene lipB (Acid345_4305), UniProt Q1IIJ5, EC 2.3.1.181
  octanoyl-[ACP] + L-lysyl-[protein] = N(6)-octanoyl-L-lysyl-[protein] + holo-[ACP] + H(+) [RHEA:17665]
  Location: Cytoplasm
  Function: Catalyzes the transfer of endogenously produced octanoic acid from octanoyl-acyl-carrier-protein onto the lipoyl domains of lipoate-dependent enzymes. Lipoyl-ACP can also act as a substrate although octanoyl-ACP is likely to be the physiological substrate.
  Evidence for the pathway: by sequence model
Step 2 of 2: Lipoyl synthase, gene lipA (Acid345_4487), UniProt Q1II13, EC 2.8.1.8
  [[Fe-S] cluster scaffold protein carrying a second [4Fe-4S](2+) cluster] + N(6)-octanoyl-L-lysyl-[protein] + 2 oxidized [2Fe-2S]-[ferredoxin] + 2 S-adenosyl-L-methionine + 4 H(+) = [[Fe-S] cluster scaffold protein] + N(6)-[(R)-dihydrolipoyl]-L-lysyl-[protein] + 4 Fe(3+) + 2 hydrogen sulfide + 2 5'-deoxyadenosine + 2 L-methionine + 2 reduced [2Fe-2S]-[ferredoxin] [RHEA:16585]
  Cofactors: [4Fe-4S] cluster
  Location: Cytoplasm
  Function: Catalyzes the radical-mediated insertion of two sulfur atoms into the C-6 and C-8 positions of the octanoyl moiety bound to the lipoyl domains of lipoate-dependent enzymes, thereby converting the octanoylated domains into lipoylated derivatives.
  Evidence for the pathway: by sequence model
